Organism: Homo sapiens

Receptors in cell-cell communication lists:
- SCN5A (Sodium channel protein type 5 subunit alpha): listed by MetaLinksDB; metabolite inhibition; score 830

Ligand: Aprindine